Organism: Mus musculus

Ligands in cell-cell communication lists:
Hcrt (Hypocretin neuropeptide precursor): listed by Baccin 2020, Cain 2020, CellChatDB v2, CellTalkDB, ConnectomeDB2025, LIANA mouse consensus, NicheNet v1, OmniPath ligrecextra, Skelly 2018, Yuzwa 2016; HCRT signalling; secreted signaling; KEGG: mmu04080; inferred from the human pair; stimulation; other ligand; curators' verdict: not expressed; PMID 9491897, 12208495, 12702704, 18599270, 11162621, 10498827, 27237973, 26582739, 12606634, 33547286, 12890892
Agt (Angiotensinogen): listed by NicheNet v1; predicted
Anxa1 (Annexin A1): listed by NicheNet v1; predicted
App (Amyloid-beta precursor protein): listed by NicheNet v1; predicted
Avp (Vasopressin-neurophysin 2-copeptin): listed by NicheNet v1; predicted
Cck (Cholecystokinin): listed by NicheNet v1; predicted
Cd200 (OX-2 membrane glycoprotein): listed by NicheNet v1; predicted
Edn1 (Endothelin-1): listed by NicheNet v1; predicted
Edn2 (Endothelin-2): listed by NicheNet v1; predicted
Edn3 (Endothelin-3): listed by NicheNet v1; predicted
F2 (Prothrombin): listed by NicheNet v1; predicted
Gast (Gastrin): listed by NicheNet v1; predicted
Gcg (Pro-glucagon): listed by NicheNet v1; predicted
Ghrl (Appetite-regulating hormone): listed by NicheNet v1; predicted
Gnrh1 (Progonadoliberin-1): listed by NicheNet v1; predicted
Grp (Gastrin-releasing peptide): listed by NicheNet v1; predicted
Kiss1 (Metastasis-suppressor KiSS-1): listed by NicheNet v1; predicted
Kng1 (Kininogen-1): listed by NicheNet v1; predicted
Nmb (Neuromedin-B): listed by NicheNet v1; predicted
Nms (Neuromedin-S): listed by NicheNet v1; predicted
Nmu (Neuromedin-U): listed by NicheNet v1; predicted
Npff (Pro-FMRFamide-related neuropeptide FF): listed by NicheNet v1; predicted
Nps (Neuropeptide S): listed by NicheNet v1; predicted
Nts (Neurotensin/neuromedin N): listed by NicheNet v1; predicted
Oxt (Oxytocin-neurophysin 1): listed by NicheNet v1; predicted
Pmch (Pro-MCH): listed by NicheNet v1; predicted
Prok1 (Prokineticin-1): listed by NicheNet v1; predicted
Prok2 (Prokineticin-2): listed by NicheNet v1; predicted
Qrfp (Orexigenic neuropeptide QRFP): listed by NicheNet v1; predicted
Saa1 (Serum amyloid A-1 protein): listed by NicheNet v1; predicted
Tac1 (Protachykinin-1): listed by NicheNet v1; predicted
Tac2: listed by NicheNet v1; predicted
Trh (Pro-thyrotropin-releasing hormone): listed by NicheNet v1; predicted
Uts2 (Urotensin-2): listed by NicheNet v1; predicted
Uts2b (Urotensin-2B): listed by NicheNet v1; predicted
Xcl1 (Lymphotactin): listed by NicheNet v1; predicted

Receptor: Hcrtr2
Protein name: Orexin receptor type 2